Kinase: Lrrk2 (leucine-rich repeat kinase 2)
Species: Mus musculus
Database: PhosphoSitePlus kinase-substrate dataset
Notation: residue and position, then seven residues on each side, with modifiable residues in lower case

Substrates (6):
- Lrrk2 (leucine-rich repeat kinase 2): S1292 PNEMGKLsKIWDLPL in LRR_4 (in vivo and in vitro, human kinase)
- Rab12 (RAB12, member RAS oncogene family): S105 AGQERFNsITSAYYR in Ras (in vivo); S105 AGQERFNsITSAYYR in Ras (in vivo, human kinase)
- Rab10 (RAB10, member RAS oncogene family): T73 AGQERFHtITTSYYR in Ras (in vivo); T73 AGQERFHtITTSYYR in Ras (in vivo, human kinase)
- Wasf2 (WASP family, member 2): T96 VSLQGINtRKAFRSS (in vivo and in vitro, human kinase); T470 VVGNDVAtILsRRIA (in vivo and in vitro, human kinase)
- Rab29 (RAB29, member RAS oncogene family): T71 IAGQERFtSMTRLYY in Ras (in vivo, human kinase)
- Rab8a (RAB8A, member RAS oncogene family): T72 AGQERFRtITTAYYR in Ras (in vivo, human kinase)
